gallate degradation I

Source: MetaCyc pathway diagram

Identifier: GALLATE-DEGRADATION-II-PWY

Processes:
1. gallate + O2 => (1E)-4-oxobut-1-ene-1,2,4-tricarboxylate + 2 H+
   catalysed by: PMD (protocatechuate 4,5-dioxygenase β subunit, protocatechuate 4,5-dioxygenase α subunit); DesB; GalA
2. (1E)-4-oxobut-1-ene-1,2,4-tricarboxylate => (1E,3E)-4-hydroxybuta-1,3-diene-1,2,4-tricarboxylate
   catalysed by: GalD
3. H2O + (1E,3E)-4-hydroxybuta-1,3-diene-1,2,4-tricarboxylate <=> 2-hydroxy-4-oxobutane-1,2,4-tricarboxylate
   catalysed by: GalB; ProH (inhibited by copper sulfate, p-chloromercuribenzoate, Hg2+, Zn2+); LigJ (needs or is activated by cys) (inhibited by Hg2+); PmdE
4. 2-hydroxy-4-oxobutane-1,2,4-tricarboxylate <=> oxaloacetate + pyruvate
   catalysed by: ProA (needs or is activated by Mg2+) (inhibited by Hg2+, p-chloromercuribenzoate, oxaloacetate); LigK (needs or is activated by Mg2+) (inhibited by N-ethylmaleimide, Hg2+, oxaloacetate); GalC (needs or is activated by Mg2+, Mn2+) (inhibited by oxaloacetate); PmdF
